Curated chemical-gene interactions, Comparative Toxicogenomics Database
Organism: Homo sapiens

The compound results in increased expression of protein:
- GSTA1 (PMID 7986210)

The compound results in decreased expression of protein:
- GSTM1 (PMID 7986210)

Effects on cell and tissue processes:
- the compound results in decreased leukocyte chemotaxis, in Neutrophils, Cells, Cultured (PMID 7236361)

Compound: Rifamycins (MeSH D012294)
